Exogenous Application of Non-mature miRNA-Encoded miPEP164c Inhibits Proanthocyanidin Synthesis and Stimulates Anthocyanin Accumulation in Grape Berry Cells
Exogenous Application of Non-mature miRNA-Encoded miPEP164c Inhibits Proanthocyanidin Synthesis and Stimulates Anthocyanin Accumulation in Grape Berry Cells. Mariana Vale, et al. Front Plant Sci. 2021;12:706679. PMC8523857, F8

The exogenous application of miPEP164c increases anthocyanin synthesis and accumulation while decreasing PA synthesis by enhancing miR164c-mediated downregulation of PA-synthetic pathway in Gamay grape berry cell suspensions. Addition of miPEP164c provoked an increase in the transcription of pre-miR164c and consequently of its mature form, miR164c, which putatively led to a decrease in the translation of transcription factor MYBPA1. This inhibition in MYBPA1 translation resulted in a downregulation of VvLAR1 expression and LAR total biochemical activity, as well as ANR total biochemical activity, decreasing the intracellular concentration of PAs. This downregulation of the PA pathway indirectly led to the stimulation of the anthocyanin synthesis by increasing VvUFGT1 expression and UFGT total biochemical activity, as well as vacuolar accumulation, as shown by VvGST4 and VvMATE1 overexpression.
